polyhydroxyalkanoate synthesis protein PhaF (phaF, PA5060)

Organism: Pseudomonas aeruginosa PAO1
Location: Cytoplasmic